# CHM
Type: protein
Organism: Homo sapiens
Identifier: P24386
Protein name: Rab proteins geranylgeranyltransferase component A 1

Targets:
CHM down-regulates the activity of RABGGTA by binding. PMID 18532927
CHM down-regulates the activity of RABGGTB by binding. PMID 18532927